Caption: In the compartmentalized model, the CiMASH mechanism is working in the postsynaptic compartment in which NMDA-receptor-mediated Ca2+-induced Ca2+ release from the endoplasmic reticulum (ER) directly signals to a subset of postsynaptic mitochondria (type B) that increase their tricarboxylic acid cycle activity driven by breakdown of glucose-derived pyruvate (pyr). Notice that glucose-derived pyruvate is only in partial equilibrium with lactate (Lac)-generated pyruvate. When the CiMASH mechanism is activated, glucose-derived lactate is produced and released to the extracellular space for oxidation at a later time point. Pyruvate derived from extracellular lactate is metabolized in a mitochondrial compartment that is not affected by postsynaptic Ca2+signalling (type A). At the presynaptic compartment, the voltage-gated Ca2+ channel (VGCC)-activated ER-to-mitochondria Ca2+-signalling will affect mitochondrial tricarboxylic acid cycle metabolism (type C) of glucose-derived pyruvate and activate the CiMASH mechanism to some extent; the lactate generated in this compartment is not able to leave the cell due to lack of transporters. It should be noted that substrate-level phosphorylation in the glycolytic pathway probably plays a functionally important role at the presynaptic terminal (not shown here).
Paper: Novel model of neuronal bioenergetics: postsynaptic utilization of glucose but not lactate correlates positively with Ca2+ signalling in cultured mouse glutamatergic neurons. Lasse K. Bak, et al. ASN Neuro. 2012;4(3):e00083. PMC3320216, F8
Pathway figure: Novel model of neuronal bioenergetics: postsynaptic utilization of glucose but not lactate correlates positively with Ca2+ signalling in cultured mouse glutamatergic neurons
